MNXR143006: Exchange reaction for guar gum-taurocholic acid complex

Reaction: Guar gum-taurocholic acid complex (MNXM164827) [side 1] = Guar gum-taurocholic acid complex (MNXM164827) [side 2]
Mass and charge balanced. Transport between compartments.
Compounds:
- Guar gum-taurocholic acid complex (MNXM164827; biggM:gumtchol)

The same reaction in each source database:
- BiGG EX_gumtchol_e (Exchange reaction for guar gum-taurocholic acid complex): Guar gum-taurocholic acid complex [model boundary] = Guar gum-taurocholic acid complex [extracellular]
